Reaction: D-Glucosamine 1-phosphate + Propanoyl-CoA <-> Coenzyme A + N-Propionyl-D-glucosamine 1-phosphate (SABIO-RK)

Escherichia coli: glucosamine-1-phosphate N-acetyltransferase (EC 2.3.1.157), glmU (P0ACC7). Source: Acetyltransfer precedes uridylyltransfer in the formation of UDP-N-acetylglucosamine in separable active sites of the bifunctional GlmU protein of Escherichia coli (PMID 8555230).
  - Propanoyl-CoA + D-Glucosamine 1-phosphate => N-Propionyl-D-glucosamine 1-phosphate + Coenzyme A; recombinant; pH 7.6; kcat/Km(Propanoyl-CoA) 1.1e+04 M^-1 s^-1, kcat 9.5 s^-1, Km(Propanoyl-CoA) 0.00084 M, concentration(D-Glucosamine 1-phosphate) 0.002 M